NR5A1: innate immunity interactions
Curated in InnateDB. Organism: Homo sapiens.

- NR0B1 interacts with NR5A1 (physical association). two hybrid, PMID 25416956